Xylan degradation in Acetivibrio thermocellus (strain ATCC 27405 / DSM 1237 / JCM 9322 / NBRC 103400 / NCIMB 10682 / NRRL B-4536 / VPI 7372) (Clostridium thermocellum)

Class: Glycan degradation

Member: Cellulase/esterase CelE, gene celE (Cthe_0797), UniProt P10477, EC 3.2.1.4, 3.1.1.-, 3.1.1.72
  Endohydrolysis of (1->4)-beta-D-glucosidic linkages in cellulose, lichenin and cereal beta-D-glucans. PMID:1991028, PMID:3066698
  Deacetylation of xylans and xylo-oligosaccharides. PMID:19338387
  Regulation: Esterase activity of the CE2 module is inhibited when this domain binds to cellohexaose or beta-glucan.
  Location: Secreted
  Evidence for the pathway: experimental (PMID:19338387)
Member: Anti-sigma-I factor RsgI6, gene rsgI6 (Cthe_2119), UniProt A3DH97, EC 3.2.1.8
  Endohydrolysis of (1->4)-beta-D-xylosidic linkages in xylans. PMID:20820855
  Location: Cell membrane; Single-pass membrane protein
  Evidence for the pathway: by sequence model
